Organism: Homo sapiens
Source: HGNC, mainclass

Members (16):
BUD13, BUD31, CDC40, CWC15, CWC22, CWC25, CWC27, DHX40, GPKOW, PLRG1, RBM22, RNF113A, SLU7, SNW1, SRRM2, YJU2B

Category: NTC associated proteins